MNXR165484: omega-amidase

Reaction: a monoamide of a dicarboxylate (MNXM50494) + H2O (WATER) = NH4(+) (MNXM729302) + a dicarboxylate (MNXM735802)
Not balanced or not checked.
EC numbers: 3.5.1.3 (omega-amidase)

The same reaction in each source database:
- Rhea 11716: a monoamide of a dicarboxylate + H2O = a dicarboxylate + NH4(+)
